Organism: Coprinopsis cinerea okayama7#130
Core enzymes: TC (Class1)

Genes, in cluster order
- cop3 (CC1G_12294; XP_001832925.1): terpene synthase Cop3

References: PMID 19400802, doi:10.1111/j.1365-2958.2009.06717.x

The cluster makes alpha-muurolene (FunBGCs FBGC00450).